Pathway figure: Metabolic pathways of TAG synthesis and degradation and their subcellular localization (adapted from  and )
Paper: Lipid Droplets and Peroxisomes: Key Players in Cellular Lipid Homeostasis or A Matter of Fat—Store ’em Up or Burn ’em Down. Sepp D. Kohlwein, et al. Genetics. 2013 Jan;193(1):1-50. PMC3527239, F2
Automatic matches of the figure's words to Homo sapiens gene names (unchecked): INS, MAG, CDS1, GPT2, DGKI, FAT1, TES, ECI1, FEN1, ACY1, POT1

Caption: (A) Metabolic pathways of TAG synthesis and degradation and their subcellular localization (adapted from and ). Phospholipids and TAG share DAG and PA as common precursors. In the de novo synthesis of phospholipids, PA serves as the immediate precursor of CDP-DAG, precursor to PI, PGP, and PS. PA is dephosphorylated to DAG, which serves as the precursor of PE and PC in the Kennedy pathway. DAG also serves as the precursor for TAG and can be phosphorylated, regenerating PA. The names of the enzymes that are discussed in detail in the text are shown adjacent to the arrows of the metabolic conversions in which they are involved, and the gene–enzyme relationships are listed in . Lipids and intermediates are boxed, with the most abundant lipid classes boxed by bold lines. Enzyme names are indicated in boldface type. TAG, triacylglycerols; PI, phosphatidylinositol; PA, phosphatidic acid; CDP-DAG, CDP-diacylglycerol; DAG, diacylglycerol; MAG, monoacylglycerol; Gro, glycerol; Gluc-6P, glucose-6 phosphate; DHAP, dihydroxyacetone phosphate, PS, phosphatidylserine; FFA, free fatty acids; Ins, inositol. Nucl, nucleus; ER, endoplasmic reticulum; Mito, mitochondria; LD, lipid droplets; G/E/V, Golgi, endosomes, vacuole; Pex, peroxisomes; Cyt, cytoplasma; PM, plasma membrane. See text for details. (B) Metabolic pathways of fatty acid metabolism. FA de novo synthesis and elongation: FA (type I) de novo synthesis requires the synthesis of malonyl-CoA by the acetyl-CoA carboxylase Acc1. This cytosolic trifunctional enzyme harbors a covalently bound biotin, an N-terminal biotin carboxylase domain, and a C-terminal transcarboxylase domain (). Malonyl-CoA is used by the cytosolic FA synthase complex, consisting of Fas1 (β-subunit) and Fas2 (α-subunit), which are organized in a hexameric α6β6 complex. Fas1 harbors acetyl transferase (AT), enoyl reductase (ER), dehydratase (DH), and malonyl-palmitoyl transferase (MPT) activities; Fas2 contains the acyl carrier protein (ACP), 3-ketoreductase (KR), 3-ketosynthase (KS), and phosphopantheine transferase activities. The product of FA synthesis in yeast is acyl-CoA, typically C14–C16 carbon atoms in length (). Activated FAs may be elongated to VLCFAs by the activity of Elo1, Fen1/Elo2, and Sur4/Elo3 (condensing enzymes); Ybr159w (reductase); Phs1 (dehydratase); and Tsc13 (enoyl-CoA reductase). Yeast also expresses a set of bacterial type II enzymes (as individual polypeptides) that perform the same reactions in mitochondria, but are encoded by nuclear genes (). Mitochondrial FA synthesis presumably generates FA only up to C8, which is a precursor for lipoic acid synthesis. FAs are degraded by β-oxidation. β-oxidation in yeast occurs exclusively in peroxisomes. Medium chain fatty acids enter peroxisomes as free fatty acids (FFA) and are activated by a peroxisomal acyl-CoA synthetase, Faa2. ATP that is required for this activation step is imported into the organelle via Ant1. Long chain fatty acids, such as oleate, are activated outside the organelle by Fat1, Faa1, or Faa4 and taken up as CoA esters (acyl-CoA) via a peroxisomal ABC transporter that consists of the heterodimer Pxa1/Pxa2. Inside peroxisomes, CoA esters undergo dehydrogenation by Pox1, hydratation/dehydrogenation by Fox2, and ultimately thiolytical cleavage by Pot1, leading to acetyl-CoA and an acyl-chain shortened by two carbon atoms. Hydrogen peroxide produced by Pox1 is degraded by peroxisomal catalase T, Cta1. NADH is exported to the cytosol via a malate shuttle that involves peroxisomal (Mdh3) and cytosolic (Mdh2) malate dehydrogenases. The transporter for malate and oxaloacetate has not been identified yet. Acetyl-CoA is transported to the cytosol via carnitine-dependent acetyl-CoA transport (involving Cat2) or via the glyoxylate cycle (see ). Unsaturated FAs, such as oleic acid with the double bond between C9 and C10, can be fully oxidized only in the presence of auxiliary enzymes, but the precise mechanism is controversial. Eci1 is a Δ3,Δ2-enoyl-CoA isomerase in the so-called isomerase-dependent major pathway, which catalyzes the positional and stereochemical isomerization of cis-3-enoyl-CoA to trans-2-enoyl-CoA; this reaction is required after oleic acid (as coenzyme A derivative) has been shortened by three rounds of β-oxidation, since only trans-2-enoyl-CoA is a β-oxidation substrate. Eci1 also isomerizes a fraction of 2-trans, 5-cis-dienoyl-CoA to 3,5-dienoyl-CoA, which has two conjugated double bonds in trans (3) and cis (5) configuration. This compound is presumably degraded by the minor pathway that involves Dci1, Sps19, and Eci1. Alternatively, 3,5-dienoyl-CoA is hydrolyzed by Tes1 thioesterase-dependent pathway) to the free FA and coenzyme A.
